Text mining of the figure suggests these Homo sapiens genes: TES, DROSHA, DICER1, AGO3, AGO2

Caption: Drosophila gene names are used.a) miRNA pathway: Canonical miRNAs are processed from long primary transcripts by Drosha/Pasha complex in nucleus to produce pre-miRNAs. Processed pre-miRNAs are then processed by Dcr-1/loqs complex after exported to cytoplasm. One strand of a small RNA duplex of miRNA is preferentially incorporated into AGO1 complex to regulate target expression. Mirtron pathway is an alternative pathway to produce pre-miRNAs. Mirtrons are directly produced by splicing reactions followed by de-branching of the intron lariats. Thus mirtrons are produced by a Drosha/Pasha independent manner. Several mirtron genes are predicted to have single stranded extensions (tailed mirtrons). Although the first tailed mirtron found in Drosophila has a 3′ tail, the tails appeared to be located on 5′ sides of hairpins in vertebrates. Endo-shRNAs (only found in mouse so far) are proposed to directly produce pre-miRNAs by RNA polymerase III transcription. Small regulatory RNAs from tRNAs and snoRNAs are also found in mammalian large scale libraries.b) Exogenous siRNA pathway. The exogenous siRNA pathway was originally found during studies on molecular mechanisms of artificial RNA interference using synthetic dsRNAs. Later this pathway was found to play roles in anti-viral response. siRNAs are processed from exogenous dsRNAs (such as those derived from viral genomes or their replication intermediates, or artificial dsRNAs) by the complex containing Dcr-2 and its cofactor, R2D2. Resulting siRNAs are loaded to the effector AGO2 by the Dcr-2/R2D2 loading complex.c) Endogenous siRNA pathway. siRNAs are endogenously generated from dsRNAs produced from various sources including transcripts containing inverted-repeat (hairpin-RNAs), sense-antisense transcript pairs (cis- or trans-Natural Antisense Transcripts) and dsRNAs produced from transposons. Endogenously produced dsRNAs are cleaved by the Dcr-2/Loqs-PD complex to produce endogenous siRNAs, and siRNAs are loaded into AGO2. Endogenous siRNAs play roles in transposon repression and gene regulation.
Paper: Diversity and complexity of dicer dependent small RNA networks in animals. Katsutomo Okamura, et al. Seikagaku. ;81(10):904-909. PMC4515750, F1
Pathway figure: Diversity and complexity of dicer dependent small RNA networks in animals
